Pathway figure: Mitochondria as a Drug Target in Ischemic Heart Disease and Cardiomyopathy
Paper: Mitochondria as a Drug Target in Ischemic Heart Disease and Cardiomyopathy. Andrew M Walters, et al. Circ Res. ;111(9):1222-1236. PMC3507431, F2
Possible Homo sapiens genes, matched automatically to the figure's text: MTOR, PTEN, SIRT1, SRC, PDK1

Caption: IPC either directly or indirectly (via G-protein coupled receptors or growth factor receptors) activates numerous protein kinases and other cell signaling molecules, including the generation of ROS for signaling purposes. These signals filter through a limited number of downstream mediators including: (i) eNOS generation of NO•, (ii) phosphorylation and inhibition of GSK-3β, (iii) changes in metabolism (iv) activation of mitophagy. At the mitochondrial level, many of these signals converge on the opening of mKATP and mBK channels, and the activation of H+ channels, both of which inhibit the PT pore directly, or inhibit the events leading up to its opening. Volatile anesthetics also trigger mitochondrial K+ channel opening and recruit many of the same kinase signals as IPC. Other drugs such as statins can also activate kinases in the RISK pathway. Together, these events inhibit cell death during subsequent IR injury. See text for more details. (Illustration Credit: Ben Smith).
